Pathway figure: Cholesterol metabolism and its implication in glioblastoma therapy
Paper: Cholesterol metabolism and its implication in glioblastoma therapy. Xuyang Guo, et al. J Cancer. 2022;13(6):1745-1757. PMC8990433, F1
Candidate Homo sapiens genes, from OCR of the figure and alias matching: FAS, LDLR, HMGCR, CYP46A1, YTHDF2, EGFR, SRC, ABCA1

Caption: Metabolic Therapy targeting SREBP and LXRs in GBM. SREBPs enter the nucleus to activate the transcription of adipose synthase (ACC, FAS, SCD-1) and cholesterol synthesis-related genes (HMGCS, HMGCR, SQS) and promote uptake of cholesterol (LDLR) to promote the elevation of cellular lipids and steroids. SREBP is upregulated by S1P, SOAT1, SIRT1 and downregulated by quercetin, phytol, retinol and miR-29. PF-429242, Avasimibe, MicroRNA-132 can inhibit the SERBP pathway by inhibiting S1P, SOAT1, and SIRT1, respectively. The LXR transcriptional network drives cholesterol efflux by ABCA1, ABCG1 and reduces cholesterol influx by mediating the degradation of LDLR through the induction of IDOL. LXR is activated by oxysterols, 24,25-epoxycholesterol and compounds LXR-623, GW3965,4-7rr, 4-13, 4-13rr. YTHDF2 upregulated by EGFR/SRC/ERK signaling suppresses LXR. Efavirenz inhibits LXR by promoting CYP46A1.
